Relations of Homo sapiens CLSTN3 in Comparative Toxicogenomics Database, through Pathway Commons
Pathway Commons computed the links between genes from records about chemicals. Many just mean that two genes share a chemical or a treatment in the cited papers.

CLSTN3 is affected by CGP 52608 [PMID 28238834]; Copper [PMID 31162603]; acrylamide [PMID 32763439]; all-trans-retinoic acid [PMID 23724009]; aristolochic acid A [PMID 33212167]; atrazine [PMID 22378314]; benzo[a]pyrene [PMID 20106945, 23735875, 27901495, 32234424]; bisphenol A [PMID 32028606]; chelator [PMID 31162603]; dexamethasone [PMID 25047013]; gold molecular entity [PMID 34973136]; isotretinoin [PMID 20436886]; lead(0) [PMID 28903495]; niclosamide [PMID 36318118]; paracetamol [PMID 29067470]; rigosertib [PMID 22351695]; selenomethionine [PMID 17222674]; sunitinib [PMID 31533062]; uranium atom [PMID 15672453]; valproic acid [PMID 25979313].
CLSTN3 is in a complex with RORA.